Reaction class: C1b-C1c:*-C6a:C5a+O1a-C5a+O1a
KEGG reaction class RC01721 (atom-type changes at the reaction centre, the different atoms and the matched atoms)

Substrate-product pairs
  Glycerone phosphate / 3-Dehydro-4-phospho-D-erythronate
  Glycerone phosphate / 3-Dehydro-4-phospho-L-erythronate
  L-Xylulose 5-phosphate / 3-Dehydro-L-gulonate 6-phosphate

Reactions
  3-Dehydro-L-gulonate 6-phosphate + H+ <=> L-Xylulose 5-phosphate + CO2 (R07125)
  3-Dehydro-4-phospho-L-erythronate <=> Glycerone phosphate + CO2 (R11716)
  3-Dehydro-4-phospho-D-erythronate <=> Glycerone phosphate + CO2 (R11717)

Pathways
  Pentose and glucuronate interconversions (rn00040)
  Ascorbate and aldarate metabolism (rn00053)
  Metabolic pathways (rn01100)
  Microbial metabolism in diverse environments (rn01120)

Orthologs
  3-dehydro-L-gulonate-6-phosphate decarboxylase [EC:4.1.1.85] (K03078)
  3-dehydro-4-phosphotetronate decarboxylase [EC:4.1.1.104] (K22130)
